rno-miR-29b-1-5p
Rattus norvegicus, miRTarBase

Content: experimentally tested microRNA to target interactions; genes are those of the organism named

Repressed targets with strong evidence (3):
- Hmox1 (heme oxygenase 1): Immunofluorescence, qRT-PCR, Western blot; PMID 26738448
- Mtdh (metadherin): Luciferase reporter assay, Western blotting, Immunofluorescence, qRT-PCR (site AAGAAAGUUAAUUUAUGAAAU); PMID 33225366
- Tril (TLR4 interactor with leucine-rich repeats): Luciferase reporter assay, Western blotting, Immunofluorescence, qRT-PCR; PMID 33225366
